ACSL1 (Long-chain-fatty-acid--CoA ligase 1, P33121), Homo sapiens
============================================================

Lipid metabolism enzyme curated in SwissLipids (SLP:000000199). Curated reactions: 2.

- ATP + (E)-hexadec-2-enoate + CoA => AMP + (2E)-hexadecenoyl-CoA + diphosphate [RHEA:36140]
- CoA + ATP + hexadecanoate => hexadecanoyl-CoA + diphosphate + AMP [RHEA:30752]